MNXR207215: reaction in the MetaNetX namespace

Reaction: L-asparagine [side 1] + L-citrulline [side 2] = L-asparagine [side 2] + L-citrulline [side 1]
Mass and charge balanced. Transport between compartments.

The same reaction in each source database:
- VMH r2067: L-asparagine [cytosol] + L-citrulline [extracellular] => L-asparagine [extracellular] + L-citrulline [cytosol]
